Relations of Homo sapiens N-(2-methylbutanoyl)glycine in Recon X, through Pathway Commons
Pathway Commons derived these pairs by rule from the database's reactions. Any PMIDs belong to those reactions, and may not test the pair.

N-(2-methylbutanoyl)glycine is produced from 2-methylbutanoyl-CoA(4-) [PMID 3707752]; glycine [PMID 3707752].
N-(2-methylbutanoyl)glycine is used to produce 2-methylbutanoyl-CoA(4-) [PMID 3707752]; glycine [PMID 3707752].
N-(2-methylbutanoyl)glycine reacts with coenzyme A(4-) [PMID 3707752].